Regulon: SgaR regulon
Species: Citrobacter koseri ATCC BAA-895
Database: RegPrecise 3
Biological process: Ascorbate utilization
Effector: Ascorbate-6-phosphate
Regulator family: LacI
Regulator locus tag: CKO_00488
Regulog: SgaR - Enterobacteriales
Regulator type: Transcription factor
Regulation mode: repressor
Size: 6 genes in 2 operons
Method: comparative genomics reconstruction; positions are relative to the first gene's start codon

Regulated operons:
- sgaR. Sites: CAAAGATAGCGCTATCAAAA at -175 (score 6.1); ATGTGATAGCGCTATCAAAA at -141 (score 6.2). Genes: sgaR (CKO_00488): Ascorbate utilization transcriptional regulator SgaR, LacI family.
- sgaA-sgaB-sgaT-tktA-tktB. Sites: TTTTGATAGCGCTATCACAT at -162 (score 6.2); TTTTGATAGCGCTATCTTTG at -128 (score 6.1). Genes: sgaA (CKO_00489): Ascorbate-specific PTS system, EIIA component (EC 2.7.1.-); sgaB (CKO_00490): Ascorbate-specific PTS system, EIIB component (EC 2.7.1.69); sgaT (CKO_00491): Ascorbate-specific PTS system, EIIC component; tktA (CKO_00492): Transketolase, N-terminal section (EC 2.2.1.1); tktB (CKO_00493): Transketolase, C-terminal section (EC 2.2.1.1).
